MNXR201629: reaction in the MetaNetX namespace

Reaction: citrate (MNXM1107752) [side 1] + tartrate (MNXM737998) [side 2] = citrate (MNXM1107752) [side 2] + tartrate (MNXM737998) [side 1]
Mass and charge balanced. Transport between compartments.
Compounds:
- citrate (MNXM1107752; chebi:16947), C6H5O7, charge -3, SMILES O=C([O-])CC(O)(CC(=O)[O-])C(=O)[O-]
- tartrate (MNXM737998; chebi:30929), C4H4O6, charge -2, SMILES O=C([O-])C(O)C(O)C(=O)[O-]

The same reaction in each source database:
- Rhea 71731: tartrate(in) + citrate(out) = tartrate(out) + citrate(in)
